Pathway figure: Model depicting how Shh promotes CGNP proliferation through combined effects on Gli1/2 and the mTOR pathway components eIF4E and S6K
Paper: Divergent functions for eIF4E and S6 kinase by Sonic hedgehog mitogenic signaling in the developing cerebellum. Lori A. Mainwaring, et al. Oncogene. ;30(15):1784-1797. PMC3583293, F7
Automatic matches of the figure's words to Homo sapiens gene names (unchecked): SHH, SMO, IRS1, EIF4E, GLI1, GLI2
Automatic matches of the figure's words to Mus musculus gene names (unchecked): Shh, Smo, Irs1, Eif4e, Gli1, Gli2

Caption: Model depicting how Shh promotes CGNP proliferation through combined effects on Gli1/2 and the mTOR pathway components eIF4E and S6K. Shh binding to Ptc leads to Smo activation, resulting in up-regulation of Gli and N-myc. eIF4E mRNA and protein are up-regulated, up-stream of the PP2A-B56γ subunit, which directs PP2A activity towards S6 kinase. Inactivation (dephosphorylation) of S6 kinase results in IRS1 stabilization, which can also drive N-myc expression, thus creating a pro-proliferative feed-forward loop in CGNPs.
